Xenon
Rattus norvegicus, Comparative Toxicogenomics Database, MeSH D014978

Xenon results in increased expression of protein:
- Bcl2, Bdnf (PMID 16034370)

Xenon results in increased phosphorylation of protein:
- Creb1 (PMID 16034370)

Interactions in context:
- Xenon inhibits the reaction [Capsaicin results in increased phosphorylation of MAPK1 protein] (PMID 21056583)
- Xenon inhibits the reaction [Capsaicin results in increased phosphorylation of MAPK3 protein] (PMID 21056583)
